(2R)-methoxymalonyl-[acp] biosynthesis

Organisms with evidence: Bacillus cereus
Source: MetaCyc
The source copy stores no step order; order and directions below are inferred from shared metabolites.

Steps:
1. a soluble [acyl-carrier protein] + 3-phospho-D-glyceroyl phosphate + H2O => a D-glyceryl-[acp] + 2 phosphate (EC 2.3.1.-; RXN-16914)
   enzyme: 1,3-bisphosphoglycerate:acyl-carrier protein glyceryltransferase [Bacillus cereus], encoded by zmaN (Q0GND7)
2. a D-glyceryl-[acp] + NAD+ => a (2R)-2-hydroxy-3-oxopropanoyl-[acp] + NADH + H+ (EC 1.1.1.-; RXN-16915)
   enzyme: D-glyceryl-[acp] dehydrogenase [Bacillus cereus], encoded by zmaG (Q7BQ74)
3. a (2R)-2-hydroxy-3-oxopropanoyl-[acp] + FAD + H2O => a (2R)-2-hydroxymalonyl-[acp] + FADH2 (EC 1.2.98.-; RXN-16916)
   enzyme: 2-hydroxy-3-oxopropanoyl-[acp] monooxygenase [Bacillus cereus], encoded by zmaE (Q9XBU5)
4. a (2R)-2-hydroxymalonyl-[acp] + S-adenosyl-L-methionine => a (2R)-2-methoxymalonyl-[acp] + S-adenosyl-L-homocysteine + H+ (RXN-22932)
   enzyme: (2R)-2-hydroxymalonyl-[acp] O-methyltransferase, gene not recorded

Genes (3): zmaN, zmaG, zmaE

Identifier: PWY-8426
Synonyms: methoxylmalonyl-[acp] biosynthesis
Pathway class: Generation of Precursor Metabolites and Energy
Expected taxonomic range: Bacteria
